TXNRD1
Organism: Homo sapiens

Complexes listed under this subunit:
- TXNRD1 x6 [PDB; PDB:2zz0, PDB:2cfy, PDB:7x1r, PDB:2zzc, PDB:2zzb, PDB:2j3n]